Ligand: SS-208
Type: synthetic organic

Targets:
1. histone deacetylase 1 [HDAC1] (inhibitor, inhibition; pIC50 5.9; human; PMID 31414801)
2. histone deacetylase 11 [HDAC11] (inhibitor, inhibition; pIC50 5.3; human; PMID 31414801)
3. histone deacetylase 5 [HDAC5] (inhibitor, inhibition; pIC50 5.2; human; PMID 31414801)
4. histone deacetylase 6 [HDAC6] (inhibitor, inhibition, selective; pIC50 7.9; human; PMID 31414801)
5. histone deacetylase 7 [HDAC7] (inhibitor, inhibition; pIC50 5.1; human; PMID 31414801)
6. histone deacetylase 8 [HDAC8] (inhibitor, inhibition; pIC50 5.9; human; PMID 31414801)